Relations of Homo sapiens GPX4 in Comparative Toxicogenomics Database, through Pathway Commons
Pathway Commons computed the links between genes from records about chemicals. Many just mean that two genes share a chemical or a treatment in the cited papers.

GPX4 catalyses a step that precedes the step catalysed by ABCB1 [PMID 11147995, 22433871]; ABCB4 [PMID 15696852, 22433871].
GPX4 changes the state of CASP3 [PMID 15496407]; CRP [PMID 16962105, 22433871]; PTEN [PMID 15313215, 22433871]; PTK2 [PMID 15496407].
GPX4 controls consumption of arachidonic acid [PMID 18400727]; phospholipid [PMID 22433871].
GPX4 controls expression of CDKN1A [PMID 12208374]; GPX1 [PMID 18400727]; GPX3 [PMID 18400727].
GPX4 controls production of 12(S)-HPETE [PMID 11115402]; phosphatidylcholine(1+) [PMID 22433871].
GPX4 has its expression controlled by ACSL4 [PMID 32593899]; ATF3 [PMID 35061333, 37268198]; CYP1B1 [PMID 37993079]; CYP2E1 [PMID 33017621]; FGF2 [PMID 37664457]; FXN [PMID 33017621]; GJA1 [PMID 34785303]; IL1B [PMID 14642406]; MFN2 [PMID 32593899]; NCOA4 [PMID 36843388]; NFE2L2 [PMID 32976958, 37507096]; SESN1 [PMID 31323261]; SIRT1 [PMID 37354967]; SLC7A11 [PMID 37088170]; TNF [PMID 14642406]; TP53 [PMID 37088170].
GPX4 has its state changed by OGA.
GPX4 is affected by (R,R,R)-alpha-tocopherol [PMID 14642406]; 1,3-dichloropropan-2-ol [PMID 35870111]; 1-nitropyrene [PMID 37993079]; 17beta-estradiol [PMID 23019147]; 2-tert-butylhydroquinone [PMID 37716422]; 4-nitroquinoline N-oxide [PMID 32942007]; 4-phenylbutyric acid [PMID 36700298]; Arsenic Trioxide [PMID 20458559, 35195477, 36509116]; Calcimycin [PMID 10432307]; Gingerenone A [PMID 36135333]; Glucose [PMID 32942007]; Iodine aqueous [PMID 29673971]; N-acetyl-L-cysteine [PMID 12208374]; N-methyl-4-phenylpyridinium [PMID 24399507]; Resveratrol [PMID 22610192, 24314921, 37419272]; Rosiglitazone [PMID 32593899]; S-butyl-DL-homocysteine (S,R)-sulfoximine [PMID 33421550]; Selenium [PMID 11673642, 12031252, 15670848, 15792362, 17052796, 17150329 and 3 more]; Shikonin [PMID 37268198]; [6]-Shogaol [PMID 36341865]; acrolein [PMID 33421550]; all-trans-retinoic acid [PMID 33167477]; arachidonic acid [PMID 14642406]; artesunate [PMID 30551460]; astaxanthin [PMID 37648051].
GPX4 is affected by baicalein [PMID 37354967]; benzo[a]pyrene [PMID 27901495]; benzo[a]pyrene diol epoxide I [PMID 19150397, 36450496]; benzoates [PMID 29472718]; beryllium sulfate [PMID 36843388]; bisphenol A [PMID 30903817, 36153926, 37567409]; butan-1-ol [PMID 29432896]; butein [PMID 35130734]; carvacrol; cerium trichloride [PMID 28954213]; chloropicrin [PMID 26352163]; chloroquine [PMID 36700298]; cisplatin [PMID 34302894, 34785303]; cobalt dichloride [PMID 29673971]; cyclophosphamide [PMID 17475930]; deoxynivalenol [PMID 25701311, 35307453, 37419272]; desferrioxamine B [PMID 36843388]; dimethyl fumarate [PMID 29917289, 35870111]; disodium selenite [PMID 14642406, 18400727, 18514395, 28213321, 37716422]; diuron [PMID 21551480, 35967413]; docosahexaenoic acid [PMID 14642406]; doxorubicin [PMID 29803840]; enzyme inhibitor [PMID 23301498]; erastin [PMID 31323261, 32937103, 34785303, 37075931, 37315914, 37648051]; eriodictyol [PMID 37020356].
GPX4 is affected by ethylene glycol dimethacrylate [PMID 29107684]; ferrostatin-1 [PMID 32593899, 35870111, 36341865, 37648051, 37993079]; ginkgolide B [PMID 32976958]; hesperetin; hexadecanoic acid [PMID 32976958]; hydrogen sulfide [PMID 36843388]; indoline [PMID 35870111]; ivermectin [PMID 32959892]; lipopolysaccharide [PMID 36135333]; lycopene [PMID 16886892]; maneb [PMID 30797899]; nickel sulfate [PMID 18651567]; ochratoxin A [PMID 29098329]; oleic acid [PMID 32976958]; paracetamol [PMID 25704631]; paraquat [PMID 30797899, 37507096]; perfluorooctanoic acid [PMID 26879310]; phorbol 13-acetate 12-myristate [PMID 10432307]; polymyxin B2 [PMID 37088170, 37354967]; pyrimidifen [PMID 33512557]; rotenone [PMID 33512557]; selenomethylselenocysteine [PMID 18514395]; sodium arsenite [PMID 12208374, 32593899, 37956786]; solasodine [PMID 37121296]; sulforaphane [PMID 31838189].
GPX4 is affected by temozolomide [PMID 31758290]; tetrahydropalmatine [PMID 20109541]; thiazoles [PMID 35870111]; toosendanin [PMID 36801351]; trabectedin [PMID 36396105]; valproic acid [PMID 29154799].